Relations of Homo sapiens UBE2F-SCLY in Comparative Toxicogenomics Database, through Pathway Commons

UBE2F-SCLY is affected by acrylamide [PMID 32763439].